Assembly of collagen fibrils and other multimeric structures (part 2 of 2)

Organism: Homo sapiens
Source: Reactome R-HSA-2022090

Part of: Collagen formation

Steps, following the curated links (steps without a link are placed after those that make their inputs), 9 in all:

(6) Formation of collagen networks
Collagens IV, VI, VIII and X form open networks. Type IV networks are irregular. Type VIII and X form hexagonal networks. Type VI collagen forms tetramers which aggregate linearly to form beaded filaments, but also associates laterally through the globular domains so forming a network (Baldock et al. 2003, Knupp et al. 2006, ). Type IV collagen is the predominant collagen type in basement membranes (Parkin et al. 2011). It assembles into three distinct networks with differing combinations of alpha chains, namely alpha1.alpha1.alpha2, alpha3.alpha4.alpha5 and alpha1.alpha2.alpha5.alpha6, (Siebold et al. 1988, Gunwar et al. 1998, Borza et al. 2001), the last of these forms through the association of alpha5.alpha5.alpha6 triple-helical protomers and alpha1.alpha1.alpha2 protomers, interacting tail-to-tail at the retained NC1 domains. Further associations are formed by tetramerization of the 7S domain at the N terminus (Timpl et al. 1981, Siebold et al. 1987). These interactions are the most significant for network formation, but a third interaction occurs whereby type IV collagen dimers interact through lateral association (Yurchenco & Furthmayr 1984, Yurchenco & Ruben 1987, Yurchenko & Patton 2009). Collagen type VI forms tetramers and subsequently several types of higher-order structure (Ball et al. 2001, Beecher et al. 2011) that are probably influenced by the association of other matrix constituents such as hyaluronan (Kielty et al. 1992), fibrillin (Ueda & Yue 2003), biglycan and decorin (Wiberg et al. 2001).
Type VIII collagen forms a hexagonal lattice in Descemet's membrane (Shuttleworth 1997). These are thought to be derived from tetrahedral structures that form when 4 type VIII molecules associate via hydrophobic patches on their C-termini, which then associate via their N-terminals (Stephan et al. 2004). Type X collagen is very similar to type VIII and in vitro forms hexagonal arrays, believed to arise from interactions of the globular domains (Kwan et al. 1991, Jacenko et al. 2001). In vivo type X collagen is found associated with cartilage fibrils in the form of fine filaments (Schmidt & Linsenmayer 1990), which may represent hexagonal lattices that have collapsed during sample preparation (Gordon & Hahn 2010).
Equation: Network forming tropocollagens -> Collagen networks
Takes place in: extracellular region
Where:
  Network forming tropocollagens = any of Tropocollagen type IV, Collagen type VI tetramer, Tropocollagen type VIII, Tropocollagen type X
  Tropocollagen type IV = any of Tropocollagen alpha-3(IV).alpha-4(IV).alpha-5(IV), Tropocollagen alpha-1(IV).alpha-1(IV).alpha-2(IV)
  Tropocollagen alpha-3(IV).alpha-4(IV).alpha-5(IV) = complex of Collagen alpha-4(IV) chains, Collagen alpha-3(IV) chains, Collagen alpha-5(IV) chains
  Collagen alpha-4(IV) chains = any of 3x4Hyp-3Hyp-GalHyl-COL4A4, 3x4Hyp-3Hyp-5Hyl-COL4A4, 3x4Hyp-3Hyp-GlcGalHyl-COL4A4, 3x4Hyp-3Hyp-COL4A4, 3x4Hyp-GalHyl-COL4A4, 3x4Hyp-5Hyl-COL4A4, 3x4Hyp-COL4A4, GalHyl-COL4A4, 5Hyl-COL4A4, COL4A4, GlcGalHyl-COL4A4
  3x4Hyp-3Hyp-GalHyl-COL4A4: with 3 x (2S,4R)-4-hydroxyproline, (2S,3S)-3-hydroxyproline, O5-galactosyl-L-hydroxylysine
  3x4Hyp-3Hyp-5Hyl-COL4A4: with 3 x (2S,4R)-4-hydroxyproline, (2S,3S)-3-hydroxyproline, (2S,5R)-5-hydroxylysine
  3x4Hyp-3Hyp-GlcGalHyl-COL4A4: with 3 x (2S,4R)-4-hydroxyproline, (2S,3S)-3-hydroxyproline, O5-glucosylgalactosyl-L-hydroxylysine
  3x4Hyp-3Hyp-COL4A4: with 3 x (2S,4R)-4-hydroxyproline, (2S,3S)-3-hydroxyproline
  3x4Hyp-GalHyl-COL4A4: with 3 x (2S,4R)-4-hydroxyproline, O5-galactosyl-L-hydroxylysine
  3x4Hyp-5Hyl-COL4A4: with 3 x (2S,4R)-4-hydroxyproline, (2S,5R)-5-hydroxylysine
  3x4Hyp-COL4A4: with 3 x (2S,4R)-4-hydroxyproline
  GalHyl-COL4A4: with O5-galactosyl-L-hydroxylysine
  5Hyl-COL4A4: with (2S,5R)-5-hydroxylysine
  GlcGalHyl-COL4A4: with O5-glucosylgalactosyl-L-hydroxylysine
  Collagen alpha-3(IV) chains = any of 3x4Hyp-3Hyp-GalHyl-COL4A3(29-1670), 3x4Hyp-3Hyp-5Hyl-COL4A3(29-1670), 3x4Hyp-3Hyp-GlcGalHyl-COL4A3(29-1670), 3x4Hyp-3Hyp-COL4A3, 3x4Hyp-GalHyl-COL4A3(29-1670), 3x4Hyp-5Hyl-COL4A3, 3x4Hyp-GlcGalHyl-COL4A3(29-1670), 3x4Hyp-COL4A3, GalHyl-COL4A3, 5Hyl-COL4A3, GlcGalHyl-COL4A3, COL4A3(29-1670)
  3x4Hyp-3Hyp-GalHyl-COL4A3(29-1670): with 3 x (2S,4R)-4-hydroxyproline, (2S,3S)-3-hydroxyproline, O5-galactosyl-L-hydroxylysine
  3x4Hyp-3Hyp-5Hyl-COL4A3(29-1670): with 3 x (2S,4R)-4-hydroxyproline, (2S,3S)-3-hydroxyproline, (2S,5R)-5-hydroxylysine
  3x4Hyp-3Hyp-GlcGalHyl-COL4A3(29-1670): with 3 x (2S,4R)-4-hydroxyproline, (2S,3S)-3-hydroxyproline, O5-glucosylgalactosyl-L-hydroxylysine
  3x4Hyp-3Hyp-COL4A3: with 3 x (2S,4R)-4-hydroxyproline, (2S,3S)-3-hydroxyproline
  3x4Hyp-GalHyl-COL4A3(29-1670): with 3 x (2S,4R)-4-hydroxyproline, O5-galactosyl-L-hydroxylysine
  3x4Hyp-5Hyl-COL4A3: with 3 x (2S,4R)-4-hydroxyproline, (2S,5R)-5-hydroxylysine
  3x4Hyp-GlcGalHyl-COL4A3(29-1670): with 3 x (2S,4R)-4-hydroxyproline, O5-glucosylgalactosyl-L-hydroxylysine
  3x4Hyp-COL4A3: with 3 x (2S,4R)-4-hydroxyproline
  GalHyl-COL4A3: with O5-galactosyl-L-hydroxylysine
  5Hyl-COL4A3: with (2S,5R)-5-hydroxylysine
  GlcGalHyl-COL4A3: with O5-glucosylgalactosyl-L-hydroxylysine
  Collagen alpha-5(IV) chains = any of 3x4Hyp-3Hyp-GalHyl-COL4A5, 3x4Hyp-3Hyp-5Hyl-COL4A5, 3x4Hyp-3Hyp-GlcGalHyl-COL4A5, 3x4Hyp-3Hyp-COL4A5, 3x4Hyp-GalHyl-COL4A5, 3x4Hyp-5Hyl-COL4A5, 3x4Hyp-GlcGalHyl-COL4A5, 3x4Hyp-COL4A5, GalHyl-COL4A5, 5Hyl-COL4A5, COL4A5, GlcGalHyl-COL4A5
  3x4Hyp-3Hyp-GalHyl-COL4A5: with 3 x (2S,4R)-4-hydroxyproline, (2S,3S)-3-hydroxyproline, O5-galactosyl-L-hydroxylysine
  3x4Hyp-3Hyp-5Hyl-COL4A5: with 3 x (2S,4R)-4-hydroxyproline, (2S,3S)-3-hydroxyproline, (2S,5R)-5-hydroxylysine
  3x4Hyp-3Hyp-GlcGalHyl-COL4A5: with 3 x (2S,4R)-4-hydroxyproline, (2S,3S)-3-hydroxyproline, O5-glucosylgalactosyl-L-hydroxylysine
  3x4Hyp-3Hyp-COL4A5: with 3 x (2S,4R)-4-hydroxyproline, (2S,3S)-3-hydroxyproline
  3x4Hyp-GalHyl-COL4A5: with 3 x (2S,4R)-4-hydroxyproline, O5-galactosyl-L-hydroxylysine
  3x4Hyp-5Hyl-COL4A5: with 3 x (2S,4R)-4-hydroxyproline, (2S,5R)-5-hydroxylysine
  3x4Hyp-GlcGalHyl-COL4A5: with 3 x (2S,4R)-4-hydroxyproline, O5-glucosylgalactosyl-L-hydroxylysine
  3x4Hyp-COL4A5: with 3 x (2S,4R)-4-hydroxyproline
  GalHyl-COL4A5: with O5-galactosyl-L-hydroxylysine
  5Hyl-COL4A5: with (2S,5R)-5-hydroxylysine
  GlcGalHyl-COL4A5: with O5-glucosylgalactosyl-L-hydroxylysine
  Tropocollagen alpha-1(IV).alpha-1(IV).alpha-2(IV) = complex of 2 Collagen alpha-1(IV) chains, Collagen alpha-2(IV) chains
  Collagen alpha-1(IV) chains = any of 3x4Hyp-3Hyp-GalHyl-COL4A1, 3x4Hyp-3Hyp-5Hyl-COL4A1, 3x4Hyp-3Hyp-GlcGalHyl-COL4A1, 3x4Hyp-3Hyp-COL4A1, 3x4Hyp-GalHyl-COL4A1, 3x4Hyp-5Hyl-COL4A1, 3x4Hyp-GlcGalHyl-COL4A1, 3x4Hyp-COL4A1, GalHyl-COL4A1, 5Hyl-COL4A1, GlcGalHyl-COL4A1, COL4A1(173-1669)
  3x4Hyp-3Hyp-GalHyl-COL4A1: with 3 x (2S,4R)-4-hydroxyproline, (2S,3S)-3-hydroxyproline, O5-galactosyl-L-hydroxylysine
  3x4Hyp-3Hyp-5Hyl-COL4A1: with 3 x (2S,4R)-4-hydroxyproline, (2S,3S)-3-hydroxyproline, (2S,5R)-5-hydroxylysine
  3x4Hyp-3Hyp-GlcGalHyl-COL4A1: with 3 x (2S,4R)-4-hydroxyproline, (2S,3S)-3-hydroxyproline, O5-glucosylgalactosyl-L-hydroxylysine
  3x4Hyp-3Hyp-COL4A1: with 3 x (2S,4R)-4-hydroxyproline, (2S,3S)-3-hydroxyproline
  3x4Hyp-GalHyl-COL4A1: with 3 x (2S,4R)-4-hydroxyproline, O5-galactosyl-L-hydroxylysine
  3x4Hyp-5Hyl-COL4A1: with 3 x (2S,4R)-4-hydroxyproline, (2S,5R)-5-hydroxylysine
  3x4Hyp-GlcGalHyl-COL4A1: with 3 x (2S,4R)-4-hydroxyproline, O5-glucosylgalactosyl-L-hydroxylysine
  3x4Hyp-COL4A1: with 3 x (2S,4R)-4-hydroxyproline
  GalHyl-COL4A1: with O5-galactosyl-L-hydroxylysine
  5Hyl-COL4A1: with (2S,5R)-5-hydroxylysine
  GlcGalHyl-COL4A1: with O5-glucosylgalactosyl-L-hydroxylysine
  Collagen alpha-2(IV) chains = any of 3x4Hyp-3Hyp-GalHyl-COL4A2(184-1712), 3x4Hyp-3Hyp-5Hyl-COL4A2(184-1712), 3x4Hyp-3Hyp-GlcGalHyl-COL4A2(184-1712), 3x4Hyp-3Hyp-COL4A2(184-1712), 3x4Hyp-GalHyl-COL4A2(184-1712), 3x4Hyp-5Hyl-COL4A2(184-1712), 3x4Hyp-GlcGalHyl-COL4A2(184-1712), 3x4Hyp-COL4A2(184-1712), GalHyl-COL4A2(184-1712), 5Hyl-COL4A2(184-1712), GlcGalHyl-COL4A2(184-1712), COL4A2(184-1712)
  3x4Hyp-3Hyp-GalHyl-COL4A2(184-1712): with 3 x (2S,4R)-4-hydroxyproline, (2S,3S)-3-hydroxyproline, O5-galactosyl-L-hydroxylysine
  3x4Hyp-3Hyp-5Hyl-COL4A2(184-1712): with 3 x (2S,4R)-4-hydroxyproline, (2S,3S)-3-hydroxyproline, (2S,5R)-5-hydroxylysine
  3x4Hyp-3Hyp-GlcGalHyl-COL4A2(184-1712): with 3 x (2S,4R)-4-hydroxyproline, (2S,3S)-3-hydroxyproline, O5-glucosylgalactosyl-L-hydroxylysine
  3x4Hyp-3Hyp-COL4A2(184-1712): with 3 x (2S,4R)-4-hydroxyproline, (2S,3S)-3-hydroxyproline
  3x4Hyp-GalHyl-COL4A2(184-1712): with 3 x (2S,4R)-4-hydroxyproline, O5-galactosyl-L-hydroxylysine
  3x4Hyp-5Hyl-COL4A2(184-1712): with 3 x (2S,4R)-4-hydroxyproline, (2S,5R)-5-hydroxylysine
  3x4Hyp-GlcGalHyl-COL4A2(184-1712): with 3 x (2S,4R)-4-hydroxyproline, O5-glucosylgalactosyl-L-hydroxylysine
  3x4Hyp-COL4A2(184-1712): with 3 x (2S,4R)-4-hydroxyproline
  GalHyl-COL4A2(184-1712): with O5-galactosyl-L-hydroxylysine
  5Hyl-COL4A2(184-1712): with (2S,5R)-5-hydroxylysine
  GlcGalHyl-COL4A2(184-1712): with O5-glucosylgalactosyl-L-hydroxylysine
  Collagen type VI tetramer = complex of 2 Tropocollagen type VI dimer
  Tropocollagen type VI dimer = complex of 2 Tropocollagen type VI
  Tropocollagen type VI = complex of Collagen alpha-1(VI) chains, Collagen alpha-2(VI) chains, Collagen alpha 3-6(VI)
  Collagen alpha-1(VI) chains = any of 3x4Hyp-3Hyp-GalHyl-COL6A1, 3x4Hyp-3Hyp-5Hyl-COL6A1, 3x4Hyp-3Hyp-GlcGalHyl-COL6A1, 3x4Hyp-3Hyp-COL6A1, 3x4Hyp-GalHyl-COL6A1, 3x4Hyp-5Hyl-COL6A1, 3x4Hyp-GlcGalHyl-COL6A1, 3x4Hyp-COL6A1, GalHyl-COL6A1, 5Hyl-COL6A1, COL6A1, GlcGalHyl-COL6A1
  3x4Hyp-3Hyp-GalHyl-COL6A1: with 3 x (2S,4R)-4-hydroxyproline, (2S,3S)-3-hydroxyproline, O5-galactosyl-L-hydroxylysine
  3x4Hyp-3Hyp-5Hyl-COL6A1: with 3 x (2S,4R)-4-hydroxyproline, (2S,3S)-3-hydroxyproline, (2S,5R)-5-hydroxylysine
  3x4Hyp-3Hyp-GlcGalHyl-COL6A1: with 3 x (2S,4R)-4-hydroxyproline, (2S,3S)-3-hydroxyproline, O5-glucosylgalactosyl-L-hydroxylysine
  3x4Hyp-3Hyp-COL6A1: with 3 x (2S,4R)-4-hydroxyproline, (2S,3S)-3-hydroxyproline
  3x4Hyp-GalHyl-COL6A1: with 3 x (2S,4R)-4-hydroxyproline, O5-galactosyl-L-hydroxylysine
  3x4Hyp-5Hyl-COL6A1: with 3 x (2S,4R)-4-hydroxyproline, (2S,5R)-5-hydroxylysine
  3x4Hyp-GlcGalHyl-COL6A1: with 3 x (2S,4R)-4-hydroxyproline, O5-glucosylgalactosyl-L-hydroxylysine
  3x4Hyp-COL6A1: with 3 x (2S,4R)-4-hydroxyproline
  GalHyl-COL6A1: with O5-galactosyl-L-hydroxylysine
  5Hyl-COL6A1: with (2S,5R)-5-hydroxylysine
  GlcGalHyl-COL6A1: with O5-glucosylgalactosyl-L-hydroxylysine
  Collagen alpha-2(VI) chains = any of 3x4Hyp-3Hyp-GalHyl-COL6A2, 3x4Hyp-3Hyp-5Hyl-COL6A2, 3x4Hyp-3Hyp-GlcGalHyl-COL6A2, 3x4Hyp-3Hyp-COL6A2, 3x4Hyp-GalHyl-COL6A2, 3x4Hyp-5Hyl-COL6A2, 3x4Hyp-GlcGalHyl-COL6A2, 3x4Hyp-COL6A2, GalHyl-COL6A2, 5Hyl-COL6A2, COL6A2, GlcGalHyl-COL6A2
  3x4Hyp-3Hyp-GalHyl-COL6A2: with 3 x (2S,4R)-4-hydroxyproline, (2S,3S)-3-hydroxyproline, O5-galactosyl-L-hydroxylysine
  3x4Hyp-3Hyp-5Hyl-COL6A2: with 3 x (2S,4R)-4-hydroxyproline, (2S,3S)-3-hydroxyproline, (2S,5R)-5-hydroxylysine
  3x4Hyp-3Hyp-GlcGalHyl-COL6A2: with 3 x (2S,4R)-4-hydroxyproline, (2S,3S)-3-hydroxyproline, O5-glucosylgalactosyl-L-hydroxylysine
  3x4Hyp-3Hyp-COL6A2: with 3 x (2S,4R)-4-hydroxyproline, (2S,3S)-3-hydroxyproline
  3x4Hyp-GalHyl-COL6A2: with 3 x (2S,4R)-4-hydroxyproline, O5-galactosyl-L-hydroxylysine
  3x4Hyp-5Hyl-COL6A2: with 3 x (2S,4R)-4-hydroxyproline, (2S,5R)-5-hydroxylysine
  3x4Hyp-GlcGalHyl-COL6A2: with 3 x (2S,4R)-4-hydroxyproline, O5-glucosylgalactosyl-L-hydroxylysine
  3x4Hyp-COL6A2: with 3 x (2S,4R)-4-hydroxyproline
  GalHyl-COL6A2: with O5-galactosyl-L-hydroxylysine
  5Hyl-COL6A2: with (2S,5R)-5-hydroxylysine
  GlcGalHyl-COL6A2: with O5-glucosylgalactosyl-L-hydroxylysine
  Collagen alpha 3-6(VI) = any of Collagen alpha-3(VI) chains, Collagen alpha-5(VI) chains, Collagen alpha-6(VI) chains
  Collagen alpha-3(VI) chains = any of 3x4Hyp-3Hyp-GalHyl-COL6A3(26-3177), 3x4Hyp-3Hyp-5Hyl-COL6A3(26-3177), 3x4Hyp-3Hyp-GlcGalHyl-COL6A3(26-3177), 3x4Hyp-3Hyp-COL6A3(26-3177), 3x4Hyp-GalHyl-COL6A3(26-3177), 3x4Hyp-5Hyl-COL6A3(26-3177), 3x4Hyp-GlcGalHyl-COL6A3(26-3177), 3x4Hyp-COL6A3(26-3177), GalHyl-COL6A3(26-3177), 5Hyl-COL6A3(26-3177), COL6A3(26-3177), GlcGalHyl-COL6A3(26-3177)
  3x4Hyp-3Hyp-GalHyl-COL6A3(26-3177): with 3 x (2S,4R)-4-hydroxyproline, (2S,3S)-3-hydroxyproline, O5-galactosyl-L-hydroxylysine
  3x4Hyp-3Hyp-5Hyl-COL6A3(26-3177): with 3 x (2S,4R)-4-hydroxyproline, (2S,3S)-3-hydroxyproline, (2S,5R)-5-hydroxylysine
  3x4Hyp-3Hyp-GlcGalHyl-COL6A3(26-3177): with 3 x (2S,4R)-4-hydroxyproline, (2S,3S)-3-hydroxyproline, O5-glucosylgalactosyl-L-hydroxylysine
  3x4Hyp-3Hyp-COL6A3(26-3177): with 3 x (2S,4R)-4-hydroxyproline, (2S,3S)-3-hydroxyproline
  3x4Hyp-GalHyl-COL6A3(26-3177): with 3 x (2S,4R)-4-hydroxyproline, O5-galactosyl-L-hydroxylysine
  3x4Hyp-5Hyl-COL6A3(26-3177): with 3 x (2S,4R)-4-hydroxyproline, (2S,5R)-5-hydroxylysine
  3x4Hyp-GlcGalHyl-COL6A3(26-3177): with 3 x (2S,4R)-4-hydroxyproline, O5-glucosylgalactosyl-L-hydroxylysine
  3x4Hyp-COL6A3(26-3177): with 3 x (2S,4R)-4-hydroxyproline
  GalHyl-COL6A3(26-3177): with O5-galactosyl-L-hydroxylysine
  5Hyl-COL6A3(26-3177): with (2S,5R)-5-hydroxylysine
  GlcGalHyl-COL6A3(26-3177): with O5-glucosylgalactosyl-L-hydroxylysine
  Collagen alpha-5(VI) chains = any of 3Hyp-4Hyp-GalHyl-COL6A5, 3Hyp-4Hyp-5Hyl-COL6A5, 3Hyp-4Hyp-GlcGalHyl-COL6A5, 3Hyp-4Hyp-COL6A5, 4Hyp-GalHyl-COL6A5, 4Hyp-5Hyl-COL6A5, 4Hyp-GlcGalHyl-COL6A5, 4Hyp-COL6A5, GalHyl-COL6A5, 5Hyl-COL6A5, COL6A5, GlcGalHyl-COL6A5
  3Hyp-4Hyp-GalHyl-COL6A5: with (2S,4R)-4-hydroxyproline, (2S,3S)-3-hydroxyproline, O5-galactosyl-L-hydroxylysine
  3Hyp-4Hyp-5Hyl-COL6A5: with (2S,4R)-4-hydroxyproline, (2S,3S)-3-hydroxyproline, (2S,5R)-5-hydroxylysine
  3Hyp-4Hyp-GlcGalHyl-COL6A5: with (2S,4R)-4-hydroxyproline, (2S,3S)-3-hydroxyproline, O5-glucosylgalactosyl-L-hydroxylysine
  3Hyp-4Hyp-COL6A5: with (2S,4R)-4-hydroxyproline, (2S,3S)-3-hydroxyproline
  4Hyp-GalHyl-COL6A5: with (2S,4R)-4-hydroxyproline, O5-galactosyl-L-hydroxylysine
  4Hyp-5Hyl-COL6A5: with (2S,4R)-4-hydroxyproline, (2S,5R)-5-hydroxylysine
  4Hyp-GlcGalHyl-COL6A5: with (2S,4R)-4-hydroxyproline, O5-glucosylgalactosyl-L-hydroxylysine
  4Hyp-COL6A5: with (2S,4R)-4-hydroxyproline
  GalHyl-COL6A5: with O5-galactosyl-L-hydroxylysine
  5Hyl-COL6A5: with (2S,5R)-5-hydroxylysine
  GlcGalHyl-COL6A5: with O5-glucosylgalactosyl-L-hydroxylysine
  Collagen alpha-6(VI) chains = any of 3Hyp-4Hyp-GalHyl-COL6A6, 3Hyp-4Hyp-5Hyl-COL6A6, 3Hyp-4Hyp-GlcGalHyl-COL6A6, 3Hyp-4Hyp-COL6A6, 4Hyp-GalHyl-COL6A6, 4Hyp-5Hyl-COL6A6, 4Hyp-GlcGalHyl-COL6A6, 4Hyp-COL6A6, GalHyl-COL6A6, 5Hyl-COL6A6, COL6A6, GlcGalHyl-COL6A6
  3Hyp-4Hyp-GalHyl-COL6A6: with (2S,4R)-4-hydroxyproline, (2S,3S)-3-hydroxyproline, O5-galactosyl-L-hydroxylysine
  3Hyp-4Hyp-5Hyl-COL6A6: with (2S,4R)-4-hydroxyproline, (2S,3S)-3-hydroxyproline, (2S,5R)-5-hydroxylysine
  3Hyp-4Hyp-GlcGalHyl-COL6A6: with (2S,4R)-4-hydroxyproline, (2S,3S)-3-hydroxyproline, O5-glucosylgalactosyl-L-hydroxylysine
  3Hyp-4Hyp-COL6A6: with (2S,4R)-4-hydroxyproline, (2S,3S)-3-hydroxyproline
  4Hyp-GalHyl-COL6A6: with (2S,4R)-4-hydroxyproline, O5-galactosyl-L-hydroxylysine
  4Hyp-5Hyl-COL6A6: with (2S,4R)-4-hydroxyproline, (2S,5R)-5-hydroxylysine
  4Hyp-GlcGalHyl-COL6A6: with (2S,4R)-4-hydroxyproline, O5-glucosylgalactosyl-L-hydroxylysine
  4Hyp-COL6A6: with (2S,4R)-4-hydroxyproline
  GalHyl-COL6A6: with O5-galactosyl-L-hydroxylysine
  5Hyl-COL6A6: with (2S,5R)-5-hydroxylysine
  GlcGalHyl-COL6A6: with O5-glucosylgalactosyl-L-hydroxylysine
  Tropocollagen type VIII = complex of Collagen alpha-2(VIII) chains, 2 Collagen alpha-1(VIII) chains
  Collagen alpha-2(VIII) chains = any of 3x4Hyp-3Hyp-GalHyl-COL8A2, 3x4Hyp-3Hyp-5Hyl-COL8A2, 3x4Hyp-3Hyp-GlcGalHyl-COL8A2, 3x4Hyp-3Hyp-COL8A2, 3x4Hyp-GalHyl-COL8A2, 3x4Hyp-5Hyl-COL8A2, 3x4Hyp-GlcGalHyl-COL8A2, 3x4Hyp-COL8A2, GalHyl-COL8A2, 5Hyl-COL8A2, COL8A2, GlcGalHyl-COL8A2
  3x4Hyp-3Hyp-GalHyl-COL8A2: with 3 x (2S,4R)-4-hydroxyproline, (2S,3S)-3-hydroxyproline, O5-galactosyl-L-hydroxylysine
  3x4Hyp-3Hyp-5Hyl-COL8A2: with 3 x (2S,4R)-4-hydroxyproline, (2S,3S)-3-hydroxyproline, (2S,5R)-5-hydroxylysine
  3x4Hyp-3Hyp-GlcGalHyl-COL8A2: with 3 x (2S,4R)-4-hydroxyproline, (2S,3S)-3-hydroxyproline, O5-glucosylgalactosyl-L-hydroxylysine
  3x4Hyp-3Hyp-COL8A2: with 3 x (2S,4R)-4-hydroxyproline, (2S,3S)-3-hydroxyproline
  3x4Hyp-GalHyl-COL8A2: with 3 x (2S,4R)-4-hydroxyproline, O5-galactosyl-L-hydroxylysine
  3x4Hyp-5Hyl-COL8A2: with 3 x (2S,4R)-4-hydroxyproline, (2S,5R)-5-hydroxylysine
  3x4Hyp-GlcGalHyl-COL8A2: with 3 x (2S,4R)-4-hydroxyproline, O5-glucosylgalactosyl-L-hydroxylysine
  3x4Hyp-COL8A2: with 3 x (2S,4R)-4-hydroxyproline
  GalHyl-COL8A2: with O5-galactosyl-L-hydroxylysine
  5Hyl-COL8A2: with (2S,5R)-5-hydroxylysine
  GlcGalHyl-COL8A2: with O5-glucosylgalactosyl-L-hydroxylysine
  Collagen alpha-1(VIII) chains = any of 3x4Hyp-3Hyp-GalHyl-COL8A1(28-744), 3x4Hyp-3Hyp-5Hyl-COL8A1(28-744), 3x4Hyp-3Hyp-GlcGalHyl-COL8A1(28-744), 3x4Hyp-3Hyp-COL8A1(28-744), 3x4Hyp-GalHyl-COL8A1(28-744), 3x4Hyp-5Hyl-COL8A1(28-744), 3x4Hyp-GlcGalHyl-COL8A1(28-744), 3x4Hyp-COL8A1(?-744), GalHyl-COL8A1(28-744), 5Hyl-COL8A1(28-744), COL8A1(28-744), GlcGalHyl-COL8A1(28-744)
  3x4Hyp-3Hyp-GalHyl-COL8A1(28-744): with 3 x (2S,4R)-4-hydroxyproline, (2S,3S)-3-hydroxyproline, O5-galactosyl-L-hydroxylysine
  3x4Hyp-3Hyp-5Hyl-COL8A1(28-744): with 3 x (2S,4R)-4-hydroxyproline, (2S,3S)-3-hydroxyproline, (2S,5R)-5-hydroxylysine
  3x4Hyp-3Hyp-GlcGalHyl-COL8A1(28-744): with 3 x (2S,4R)-4-hydroxyproline, (2S,3S)-3-hydroxyproline, O5-glucosylgalactosyl-L-hydroxylysine
  3x4Hyp-3Hyp-COL8A1(28-744): with 3 x (2S,4R)-4-hydroxyproline, (2S,3S)-3-hydroxyproline
  3x4Hyp-GalHyl-COL8A1(28-744): with 3 x (2S,4R)-4-hydroxyproline, O5-galactosyl-L-hydroxylysine
  3x4Hyp-5Hyl-COL8A1(28-744): with 3 x (2S,4R)-4-hydroxyproline, (2S,5R)-5-hydroxylysine
  3x4Hyp-GlcGalHyl-COL8A1(28-744): with 3 x (2S,4R)-4-hydroxyproline, O5-glucosylgalactosyl-L-hydroxylysine
  3x4Hyp-COL8A1(?-744): with 3 x (2S,4R)-4-hydroxyproline
  GalHyl-COL8A1(28-744): with O5-galactosyl-L-hydroxylysine
  5Hyl-COL8A1(28-744): with (2S,5R)-5-hydroxylysine
  GlcGalHyl-COL8A1(28-744): with O5-glucosylgalactosyl-L-hydroxylysine
  Tropocollagen type X = complex of 3 Collagen alpha-1(X) chains
  Collagen alpha-1(X) chains = any of 3x4Hyp-3Hyp-GalHyl-COL10A1, 3x4Hyp-3Hyp-5Hyl-COL10A1, 3x4Hyp-3Hyp-GlcGalHyl-COL10A1, 3x4Hyp-3Hyp-COL10A1, 3x4Hyp-GalHyl-COL10A1, 3x4Hyp-5Hyl-COL10A1, 3x4Hyp-GlcGalHyl-COL10A1, 3x4Hyp-COL10A1, GalHyl-COL10A1, 5Hyl-COL10A1, COL10A1, GlcGalHyl-COL10A1
  3x4Hyp-3Hyp-GalHyl-COL10A1: with 3 x (2S,4R)-4-hydroxyproline, (2S,3S)-3-hydroxyproline, O5-galactosyl-L-hydroxylysine
  3x4Hyp-3Hyp-5Hyl-COL10A1: with 3 x (2S,4R)-4-hydroxyproline, (2S,3S)-3-hydroxyproline, (2S,5R)-5-hydroxylysine
  3x4Hyp-3Hyp-GlcGalHyl-COL10A1: with 3 x (2S,4R)-4-hydroxyproline, (2S,3S)-3-hydroxyproline, O5-glucosylgalactosyl-L-hydroxylysine
  3x4Hyp-3Hyp-COL10A1: with 3 x (2S,4R)-4-hydroxyproline, (2S,3S)-3-hydroxyproline
  3x4Hyp-GalHyl-COL10A1: with 3 x (2S,4R)-4-hydroxyproline, O5-galactosyl-L-hydroxylysine
  3x4Hyp-5Hyl-COL10A1: with 3 x (2S,4R)-4-hydroxyproline, (2S,5R)-5-hydroxylysine
  3x4Hyp-GlcGalHyl-COL10A1: with 3 x (2S,4R)-4-hydroxyproline, O5-glucosylgalactosyl-L-hydroxylysine
  3x4Hyp-COL10A1: with 3 x (2S,4R)-4-hydroxyproline
  GalHyl-COL10A1: with O5-galactosyl-L-hydroxylysine
  5Hyl-COL10A1: with (2S,5R)-5-hydroxylysine
  GlcGalHyl-COL10A1: with O5-glucosylgalactosyl-L-hydroxylysine
  Collagen networks = any of Collagen IV, Collagen type VI network, Collagen type VIII network, Collagen type X network
  Collagen IV = any of Collagen type IV alpha1.alpha1.alpha2 network, Collagen type IV alpha1.alpha2.alpha5.alpha6 network, Collagen type IV alpha3.alpha4.alpha5 network
PMID: 16713302, 14578398, 12354766, 21280145, 6274634, 6722126, 11036066, 2307289, 1860888, 19355968, 2844531, 9535854, 21908605, 12823969, 19693541, 3117548, 9438378, 1323568, 11375996, 11733375, 3693393, 14990571

(7) Type XII and XIV collagens associate with type I and type II fibrils
Certain fibril-associated collagens with interrupted triple helices (FACITs) associate with the surface of collagen fibrils, where they may serve to limit fibril fusion and thereby regulate fibril diameter (Ansorge et al. 2009, Gordon & Hahn 2010). Type XII and XIV colalgens are found in association with type I (Walchli et al. 1994) and type II (Watt et al. 1992, Eyre 2002).
Equation: Collagen type XII, XIV fibrils + Collagen type I, II fibrils -> Collagen type I,II:XII,XIV fibrils
Takes place in: extracellular region
Where:
  Collagen type XII, XIV fibrils = any of Collagen type XII fibril, Collagen type XIV
  Collagen type I, II fibrils = any of Collagen type I fibril, Collagen type II fibril
  Collagen type I,II:XII,XIV fibrils = complex of Collagen type XII, XIV fibrils, Collagen type I, II fibrils
PMID: 1400327, 19693541, 8207089, 19136672

(8) Collagen IX is cross-linked to the surface of collagen type II fibrils
Certain fibril-associated collagens with interrupted triple helices (FACITs) associate with the surface of collagen fibrils, where they may serve to limit fibril fusion and thereby regulate fibril diameter (Gordon & Hahn 2010, Ricard-Blum et al. 2011). Collagen IX cross-linked to the surface of collagen type II fibrils is thought to both regulate fibril diameter and stabilize interfibrillar connections (Eyre et al. 2004). An alternative model suggests that collagen II and XI form a biological alloy (Blaschke et al. 2000).
Equation: Collagen type IX + Collagen type II fibril -> Collagen type II fibril:Collagen type IX
Takes place in: extracellular region
Where:
  Collagen type IX = complex of Collagen alpha-2(IX) chains, Collagen alpha-3(IX) chains, Collagen alpha-1(IX) chains
  Collagen alpha-2(IX) chains = any of 3x4Hyp-3Hyp-GalHyl-COL9A2, 3x4Hyp-3Hyp-5Hyl-COL9A2, 3x4Hyp-3Hyp-GlcGalHyl-COL9A2, 3x4Hyp-3Hyp-COL9A2, 3x4Hyp-GalHyl-COL9A2, 3x4Hyp-5Hyl-COL9A2, 3x4Hyp-GlcGalHyl-COL9A2, 3x4Hyp-COL9A2, GalHyl-COL9A2, 5Hyl-COL9A2, COL9A2, GlcGalHyl-COL9A2
  3x4Hyp-3Hyp-GalHyl-COL9A2: with 3 x (2S,4R)-4-hydroxyproline, (2S,3S)-3-hydroxyproline, O5-galactosyl-L-hydroxylysine
  3x4Hyp-3Hyp-5Hyl-COL9A2: with 3 x (2S,4R)-4-hydroxyproline, (2S,3S)-3-hydroxyproline, (2S,5R)-5-hydroxylysine
  3x4Hyp-3Hyp-GlcGalHyl-COL9A2: with 3 x (2S,4R)-4-hydroxyproline, (2S,3S)-3-hydroxyproline, O5-glucosylgalactosyl-L-hydroxylysine
  3x4Hyp-3Hyp-COL9A2: with 3 x (2S,4R)-4-hydroxyproline, (2S,3S)-3-hydroxyproline
  3x4Hyp-GalHyl-COL9A2: with 3 x (2S,4R)-4-hydroxyproline, O5-galactosyl-L-hydroxylysine
  3x4Hyp-5Hyl-COL9A2: with 3 x (2S,4R)-4-hydroxyproline, (2S,5R)-5-hydroxylysine
  3x4Hyp-GlcGalHyl-COL9A2: with 3 x (2S,4R)-4-hydroxyproline, O5-glucosylgalactosyl-L-hydroxylysine
  3x4Hyp-COL9A2: with 3 x (2S,4R)-4-hydroxyproline
  GalHyl-COL9A2: with O5-galactosyl-L-hydroxylysine
  5Hyl-COL9A2: with (2S,5R)-5-hydroxylysine
  GlcGalHyl-COL9A2: with O5-glucosylgalactosyl-L-hydroxylysine
  Collagen alpha-3(IX) chains = any of 3x4Hyp-3Hyp-GalHyl-COL9A3, 3x4Hyp-3Hyp-5Hyl-COL9A3, 3x4Hyp-3Hyp-GlcGalHyl-COL9A3, 3Hyp-4Hyp-COL9A3, 3x4Hyp-GalHyl-COL9A3, 3x4Hyp-5Hyl-COL9A3, 3x4Hyp-GlcGalHyl-COL9A3, 3x4Hyp-COL9A3, GalHyl-COL9A3, 5Hyl-COL9A3, COL9A3, GlcGalHyl-COL9A3
  3x4Hyp-3Hyp-GalHyl-COL9A3: with (2S,3S)-3-hydroxyproline, 3 x (2S,4R)-4-hydroxyproline, O5-galactosyl-L-hydroxylysine
  3x4Hyp-3Hyp-5Hyl-COL9A3: with (2S,3S)-3-hydroxyproline, 3 x (2S,4R)-4-hydroxyproline, (2S,5R)-5-hydroxylysine
  3x4Hyp-3Hyp-GlcGalHyl-COL9A3: with (2S,3S)-3-hydroxyproline, 3 x (2S,4R)-4-hydroxyproline, O5-glucosylgalactosyl-L-hydroxylysine
  3Hyp-4Hyp-COL9A3: with (2S,4R)-4-hydroxyproline, (2S,3S)-3-hydroxyproline
  3x4Hyp-GalHyl-COL9A3: with 3 x (2S,4R)-4-hydroxyproline, O5-galactosyl-L-hydroxylysine
  3x4Hyp-5Hyl-COL9A3: with 3 x (2S,4R)-4-hydroxyproline, (2S,5R)-5-hydroxylysine
  3x4Hyp-GlcGalHyl-COL9A3: with 3 x (2S,4R)-4-hydroxyproline, O5-glucosylgalactosyl-L-hydroxylysine
  3x4Hyp-COL9A3: with 3 x (2S,4R)-4-hydroxyproline
  GalHyl-COL9A3: with O5-galactosyl-L-hydroxylysine
  5Hyl-COL9A3: with (2S,5R)-5-hydroxylysine
  GlcGalHyl-COL9A3: with O5-glucosylgalactosyl-L-hydroxylysine
  Collagen alpha-1(IX) chains = any of 3x4Hyp-3Hyp-GalHyl-COL9A1, 3x4Hyp-3Hyp-5Hyl-COL9A1, 3x4Hyp-3Hyp-GlcGalHyl-COL9A1, 3x4Hyp-3Hyp-COL9A1, 3x4Hyp-GalHyl-COL9A1, 3x4Hyp-5Hyl-COL9A1, 3x4Hyp-GlcGalHyl-COL9A1, 3x4Hyp-COL9A1, GalHyl-COL9A1, 5Hyl-COL9A1, COL9A1, GlcGalHyl-COL9A1
  3x4Hyp-3Hyp-GalHyl-COL9A1: with 3 x (2S,4R)-4-hydroxyproline, (2S,3S)-3-hydroxyproline, O5-galactosyl-L-hydroxylysine
  3x4Hyp-3Hyp-5Hyl-COL9A1: with 3 x (2S,4R)-4-hydroxyproline, (2S,3S)-3-hydroxyproline, (2S,5R)-5-hydroxylysine
  3x4Hyp-3Hyp-GlcGalHyl-COL9A1: with 3 x (2S,4R)-4-hydroxyproline, (2S,3S)-3-hydroxyproline, O5-glucosylgalactosyl-L-hydroxylysine
  3x4Hyp-3Hyp-COL9A1: with 3 x (2S,4R)-4-hydroxyproline, (2S,3S)-3-hydroxyproline
  3x4Hyp-GalHyl-COL9A1: with 3 x (2S,4R)-4-hydroxyproline, O5-galactosyl-L-hydroxylysine
  3x4Hyp-5Hyl-COL9A1: with 3 x (2S,4R)-4-hydroxyproline, (2S,5R)-5-hydroxylysine
  3x4Hyp-GlcGalHyl-COL9A1: with 3 x (2S,4R)-4-hydroxyproline, O5-glucosylgalactosyl-L-hydroxylysine
  3x4Hyp-COL9A1: with 3 x (2S,4R)-4-hydroxyproline
  GalHyl-COL9A1: with O5-galactosyl-L-hydroxylysine
  5Hyl-COL9A1: with (2S,5R)-5-hydroxylysine
  GlcGalHyl-COL9A1: with O5-glucosylgalactosyl-L-hydroxylysine
  Collagen type II fibril:Collagen type IX = complex of Collagen type IX, Collagen type II fibril
PMID: 19693541, 14602708, 21421911

(9) Type X collagen associates with collagen type II fibrils
In vivo type X collagen is found associated with cartilage fibrils in the form of fine filaments (Schmidt & Linsenmayer 1990), which may represent hexagonal lattices that have collapsed during sample preparation (Gordon & Hahn 2010).
Equation: Collagen type X network + Collagen type II fibril -> Collagen type X:type II fibrils
Takes place in: extracellular region
Where:
  Collagen type X:type II fibrils = complex of Collagen type X network, Collagen type II fibril
PMID: 19693541, 2307289

Members (sub-pathways included) (57): BMP1, CD151, COL10A1, COL11A1, COL11A2, COL15A1, COL18A1, COL1A1, COL1A2, COL24A1, COL27A1, COL2A1, COL3A1, COL4A1, COL4A2, COL4A3, COL4A4, COL4A5, COL5A1, COL5A2, COL5A3, COL6A1, COL6A2, COL6A3, COL6A5, COL6A6, COL7A1, COL8A1, COL8A2, COL9A1, COL9A2, COL9A3, CTSB, CTSL, CTSS, CTSV, DST, ITGA6, ITGB4, LAMA3, LAMB3, LAMC2, LOX, LOXL1, LOXL2, LOXL3, LOXL4, MMP13, MMP20, MMP3, MMP7, MMP9, PCOLCE, PLEC, PXDN, TLL1, TLL2